Iron-sulfur cluster biosynthesis in Clostridium botulinum (strain Kyoto / Type A2)

Class: Cofactor biosynthesis

Member: Cysteine desulfurase IscS, gene iscS (CLM_2875), UniProt C1FTC4, EC 2.8.1.7
  (sulfur carrier)-H + L-cysteine = (sulfur carrier)-SH + L-alanine [RHEA:43892]
  Cofactors: pyridoxal 5'-phosphate
  Location: Cytoplasm
  Evidence for the pathway: by sequence model
